Pathway: LPS lipid A biosynthesis
Organism: Aeromonas hydrophila subsp. hydrophila (strain ATCC 7966 / DSM 30187 / BCRC 13018 / CCUG 14551 / JCM 1027 / KCTC 2358 / NCIMB 9240 / NCTC 8049)

Class: Bacterial outer membrane biogenesis

Member: Bifunctional protein GlmU, gene glmU (AHA_4260), UniProt A0KQX6, EC 2.7.7.23, 2.3.1.157
  alpha-D-glucosamine 1-phosphate + acetyl-CoA = N-acetyl-alpha-D-glucosamine 1-phosphate + CoA + H(+) [RHEA:13725]
  N-acetyl-alpha-D-glucosamine 1-phosphate + UTP + H(+) = UDP-N-acetyl-alpha-D-glucosamine + diphosphate [RHEA:13509]
  Cofactors: Mg(2+)
  Location: Cytoplasm
  Function: Catalyzes the last two sequential reactions in the de novo biosynthetic pathway for UDP-N-acetylglucosamine (UDP-GlcNAc). The C-terminal domain catalyzes the transfer of acetyl group from acetyl coenzyme A to glucosamine-1-phosphate (GlcN-1-P) to produce N-acetylglucosamine-1-phosphate (GlcNAc-1-P), which is converted into UDP-GlcNAc by the transfer of uridine 5-monophosphate (from uridine 5-triphosphate), a reaction catalyzed by the N-terminal domain.
  Evidence for the pathway: by sequence model
Member: Lipid-A-disaccharide synthase, gene lpxB (AHA_1186), UniProt A0KHH6, EC 2.4.1.182
  a lipid X + a UDP-2-N,3-O-bis[(3R)-3-hydroxyacyl]-alpha-D-glucosamine = a lipid A disaccharide + UDP + H(+) [RHEA:67828]
  Function: Condensation of UDP-2,3-diacylglucosamine and 2,3-diacylglucosamine-1-phosphate to form lipid A disaccharide, a precursor of lipid A, a phosphorylated glycolipid that anchors the lipopolysaccharide to the outer membrane of the cell.
  Evidence for the pathway: by sequence model
Member: UDP-3-O-acylglucosamine N-acyltransferase, gene lpxD (AHA_1183), UniProt A0KHH3, EC 2.3.1.191
  a UDP-3-O-[(3R)-3-hydroxyacyl]-alpha-D-glucosamine + a (3R)-hydroxyacyl-[ACP] = a UDP-2-N,3-O-bis[(3R)-3-hydroxyacyl]-alpha-D-glucosamine + holo-[ACP] + H(+) [RHEA:53836]
  Evidence for the pathway: by sequence model
